KCNE3 (Homo sapiens): relations recorded in Comparative Toxicogenomics Database
Gene-to-gene relations here were derived automatically, often by joining two papers through a shared chemical. They need not mean that one gene acts on the other.

KCNE3 has its expression controlled by NOG [PMID 27188386].
KCNE3 is affected by 17beta-estradiol [PMID 20660070]; 2,3,7,8-tetrachlorodibenzodioxine [PMID 19490992, 21632981]; Arsenic [PMID 25304211]; CGP 52608 [PMID 28238834]; N(alpha)-methyl-L-tryptophan [PMID 31054353]; S-(1,2-dichlorovinyl)-L-cysteine [PMID 35811015]; aflatoxin B1 [PMID 27153756]; all-trans-retinoic acid [PMID 33167477]; bisphenol A [PMID 31601247]; butanal [PMID 26079696]; cisplatin [PMID 27594783]; cyclosporin A [PMID 25562108]; dorsomorphin [PMID 27188386]; entinostat [PMID 26272509, 27188386]; genistein [PMID 26865667, 32186404]; leflunomide [PMID 28988120]; lipopolysaccharide [PMID 35811015]; methylmercury chloride [PMID 28001369]; pentanal [PMID 26079696]; phenylmercury acetate [PMID 27188386]; progesterone [PMID 20660070]; protein kinase inhibitor [PMID 28003376]; silicon dioxide [PMID 25895662]; sodium arsenite [PMID 29301061]; triclosan [PMID 30510588].
KCNE3 is affected by urethane [PMID 28818685]; valproic acid [PMID 28001369].
KCNE3 is in a complex with RORA.